# SYNGR3
Organism: Homo sapiens
Identifier: O43761
Protein name: Synaptogyrin-3

Regulation collected from pathway and interaction resources:
1. MYC (Myc proto-oncogene protein) activates SYNGR3 [SPIKE; PMID 17093053]
2. Binding partners, no direction known: SH3GLB1 [HuRI, IntAct; PMID 32296183, 32814053]

Intercellular roles and location: intracellular, transmembrane